Organism: Homo sapiens
Assembly: Hetero 42-mer

Components:
- PSMA7 (Proteasome subunit alpha type-7, UniProt O14818), 2 copies
- PSMB1 (Proteasome subunit beta type-1, UniProt P20618), 2 copies
- PSMA1 (Proteasome subunit alpha type-1, UniProt P25786), 2 copies
- PSMA2 (Proteasome subunit alpha type-2, UniProt P25787), 2 copies
- PSMA3 (Proteasome subunit alpha type-3, UniProt P25788), 2 copies
- PSMA4 (Proteasome subunit alpha type-4, UniProt P25789), 2 copies
- PSMA5 (Proteasome subunit alpha type-5, UniProt P28066), 2 copies
- PSMB4 (Proteasome subunit beta type-4, UniProt P28070), 2 copies
- PSMB6 (Proteasome subunit beta type-6, UniProt P28072), 2 copies
- PSMB5 (Proteasome subunit beta type-5, UniProt P28074), 2 copies
- PSMB3 (Proteasome subunit beta type-3, UniProt P49720), 2 copies
- PSMB2 (Proteasome subunit beta type-2, UniProt P49721), 2 copies
- PSMA6 (Proteasome subunit alpha type-6, UniProt P60900), 2 copies
- PSME3 (Proteasome activator complex subunit 3, UniProt P61289), 14 copies
- PSMB7 (Proteasome subunit beta type-7, UniProt Q99436), 2 copies

Disease: Implicated in age-related oxidative stress-associated diseases [EFO:1001905] including, atherosclerosis, ischemic stroke, Alzheimers and Parkinson's.; Cancer [MONDO:0004992]: A tumor composed of atypical neoplastic, often pleomorphic cells that invade other tissues. Malignant neoplasms often metastasize to distant anatomic sites and may recur after excision. The most common malignant neoplasms are carcinomas (adenocarcinomas or squamous cell carcinomas), Hodgkin and non-Hodgkin lymphomas, leukemias, melanomas, and sarcomas.
EC: 3.4.25.1
PDB structures: 7YQD, 7YQC
EMDB maps: EMD-34024, EMD-34023
Evidence: physical interaction evidence used in manual assertion (ECO:0000353); emdb:EMD-26379
References: PMID 33526472, PMID 35858375, PMID 35714770, PMID 32935661, PMID 35892577, PMID 33562807

Complex: PA28-gamma double-capped 20S proteasome complex
Complex Portal accession: CPX-9022
Also called: Reg-gamma - 20S complex; PA28-20S complex; Proteasome activator 28 - 20S Proteasome complex; Proteasome activator 28 gamma - 20S Proteasome complex; Multicatalytic protease activator - 20S Proteasome complex; 11S regulator gamma - 20S complex

Multi-enzyme complex that functions as the primary degradation machinery for the selective turnover of surplus or damaged proteins within the cell. The core contains the protease active sites (chymotrypsin-like, trypsin-like and peptidylglutamyl-peptide hydrolyzing) that perform the proteolysis reactions in an internal chamber. Regulatory particles referred to as 'caps' act as a discriminating gateway for potential substrates. This complex is formed upon the endogenous proteasomal activator, PA28, a 28 kDa protein binding to the 20S proteasome (CPX-8806). PA28 exists as three highly homologous isoforms, alpha, beta and gamma (Q06323, Q9UL46 and P61289 respectively), which differ significantly in their biochemical and biological properties. PA28-gamma is thought to be the most similar to the common PA28 ancestor and likely to have retained its original functions. PA28-gamma is prevalent in the nucleus and is integral to enhancing degradation rates in diverse cellular processes including cell growth and proliferation, apoptosis, chromatin structure and organization and response to DNA damage. PA28-gamma binds in an ubiquitin- and ATP-independent manner to either one (single-cap, CPX-9001) or both ends (double-capped, this complex) of the 20S Proteasome, but the efficiency of substrate processing by single and double-capped proteasomes in not known. Binding of the activator modifies the 20S peptidase and opens its outer alpha-ring gates allowing substrate entry to the antechamber. PA28 also modifies the proteolytic activities of the 20S Proteasome. Complex regulates protein degradation either in a regulated manner upon specific molecular cues or acts on damaged and disordered proteins. Plays a key role under oxidative stress conditions to degrade damaged and unfolded proteins. Promotes proteasomal degradation of several important regulatory proteins including SRC-3 and the tumour suppressor p53, as well as growth-related proteins such as the cyclin-dependent kinase inhibitors p21, p19 and p16 and c-Myc. PA28-gamma subunit is a key regulator of cell growth and proliferation and apoptosis. Dysregulation of PA28-gamma results in induction of malignant tumours in several cancers. PA28-gamma promotes the degradation of multiple proteins including p53 via MDM2-mediated interaction but over-expression of PA28-gamma leads to carcinogenesis through its ability to modulate the Wnt/b-catenin pathway. PA28-gamma in association with PA200, plays a key role in male fertility by their ability to regulate sperm motility.

Properties: Complex comprised of the 20S proteasome, a four-ringed stacked barrel comprised of 14 alpha (1-7) and 14 beta (1-7) subunits and a PA28 heptamer, which exists in heteroheptameric and homoheptameric forms. The homoheptameric PA28 is thought to be composed of PA28-gamma units, while the heteroheptameric form is composed of PA28-alpha and PA28-beta subunits. The two seven-membered rings surrounding the catalytic inner chamber of the 20S Proteasome are composed of beta subunits of which only beta-1 (P28072), beta-2 (Q99436) and beta-5 (P28074) have retained catalytic activity. Alpha subunits form two seven-membered outer rings which allow substrate entry. Entry to the 20S inner chamber is sealed by intertwining extended N-termini of the seven alpha subunits in the resting state, but binding to PA28 shifts the N-termini, opening the gate to substrate entry.

Gene Ontology: peptidase activity (GO:0008233); proteasome storage granule (GO:0034515); nucleus (GO:0005634); proteasome complex (GO:0000502); apoptotic process (GO:0006915); regulation of G1/S transition of mitotic cell cycle (GO:2000045); regulation of proteasomal protein catabolic process (GO:0061136); flagellated sperm motility (GO:0030317)